4-(5-benzo(1,3)dioxol-5-yl-4-pyridin-2-yl-1H-imidazol-2-yl)benzamide (part 54 of 119)
Homo sapiens, Comparative Toxicogenomics Database, MeSH C459179

- [NOG protein co-treated with entinostat co-treated with dorsomorphin co-treated with 4-(5-benzo(1,3)dioxol-5-yl-4-pyridin-2-yl-1H-imidazol-2-yl)benzamide] results in increased expression of IQGAP1 mRNA (PMID 27188386)
- [NOG protein co-treated with Panobinostat co-treated with dorsomorphin co-treated with 4-(5-benzo(1,3)dioxol-5-yl-4-pyridin-2-yl-1H-imidazol-2-yl)benzamide] results in increased expression of IQGAP1 mRNA (PMID 27188386)
- [NOG protein co-treated with Phenylmercuric Acetate co-treated with dorsomorphin co-treated with 4-(5-benzo(1,3)dioxol-5-yl-4-pyridin-2-yl-1H-imidazol-2-yl)benzamide] results in increased expression of IQGAP1 mRNA (PMID 27188386)
- [NOG protein co-treated with trichostatin A co-treated with dorsomorphin co-treated with 4-(5-benzo(1,3)dioxol-5-yl-4-pyridin-2-yl-1H-imidazol-2-yl)benzamide] results in increased expression of IQGAP1 mRNA (PMID 27188386)
- [NOG protein co-treated with Valproic Acid co-treated with dorsomorphin co-treated with 4-(5-benzo(1,3)dioxol-5-yl-4-pyridin-2-yl-1H-imidazol-2-yl)benzamide] results in increased expression of IQGAP1 mRNA (PMID 27188386)
- [NOG protein co-treated with Valproic Acid co-treated with dorsomorphin co-treated with 4-(5-benzo(1,3)dioxol-5-yl-4-pyridin-2-yl-1H-imidazol-2-yl)benzamide] results in increased expression of IQGAP2 mRNA (PMID 27188386)
- [NOG protein co-treated with Phenylmercuric Acetate co-treated with dorsomorphin co-treated with 4-(5-benzo(1,3)dioxol-5-yl-4-pyridin-2-yl-1H-imidazol-2-yl)benzamide] results in decreased expression of IQSEC1 mRNA (PMID 27188386)
- [NOG protein co-treated with Phenylmercuric Acetate co-treated with dorsomorphin co-treated with 4-(5-benzo(1,3)dioxol-5-yl-4-pyridin-2-yl-1H-imidazol-2-yl)benzamide] results in decreased expression of IRAK1BP1 mRNA (PMID 27188386)
- [NOG protein co-treated with trichostatin A co-treated with dorsomorphin co-treated with 4-(5-benzo(1,3)dioxol-5-yl-4-pyridin-2-yl-1H-imidazol-2-yl)benzamide] results in decreased expression of IRAK1BP1 mRNA (PMID 27188386)
- [NOG protein co-treated with p-Chloromercuribenzoic Acid co-treated with dorsomorphin co-treated with 4-(5-benzo(1,3)dioxol-5-yl-4-pyridin-2-yl-1H-imidazol-2-yl)benzamide] results in decreased expression of IREB2 mRNA (PMID 27188386)
- [NOG protein co-treated with Phenylmercuric Acetate co-treated with dorsomorphin co-treated with 4-(5-benzo(1,3)dioxol-5-yl-4-pyridin-2-yl-1H-imidazol-2-yl)benzamide] results in decreased expression of IREB2 mRNA (PMID 27188386)
- [NOG protein co-treated with methylmercuric chloride co-treated with dorsomorphin co-treated with 4-(5-benzo(1,3)dioxol-5-yl-4-pyridin-2-yl-1H-imidazol-2-yl)benzamide] results in increased expression of IRF2BP2 mRNA (PMID 27188386)
- [NOG protein co-treated with Phenylmercuric Acetate co-treated with dorsomorphin co-treated with 4-(5-benzo(1,3)dioxol-5-yl-4-pyridin-2-yl-1H-imidazol-2-yl)benzamide] results in increased expression of IRF2BP2 mRNA (PMID 27188386)
- [NOG protein co-treated with trichostatin A co-treated with dorsomorphin co-treated with 4-(5-benzo(1,3)dioxol-5-yl-4-pyridin-2-yl-1H-imidazol-2-yl)benzamide] results in increased expression of IRF2BP2 mRNA (PMID 27188386)
- [NOG protein co-treated with Valproic Acid co-treated with dorsomorphin co-treated with 4-(5-benzo(1,3)dioxol-5-yl-4-pyridin-2-yl-1H-imidazol-2-yl)benzamide] results in increased expression of IRF2BP2 mRNA (PMID 27188386)
- [NOG protein co-treated with entinostat co-treated with dorsomorphin co-treated with 4-(5-benzo(1,3)dioxol-5-yl-4-pyridin-2-yl-1H-imidazol-2-yl)benzamide] results in increased expression of IRF2BPL mRNA (PMID 27188386)
- [NOG protein co-treated with Panobinostat co-treated with dorsomorphin co-treated with 4-(5-benzo(1,3)dioxol-5-yl-4-pyridin-2-yl-1H-imidazol-2-yl)benzamide] results in increased expression of IRF6 mRNA (PMID 27188386)
- [NOG protein co-treated with Phenylmercuric Acetate co-treated with dorsomorphin co-treated with 4-(5-benzo(1,3)dioxol-5-yl-4-pyridin-2-yl-1H-imidazol-2-yl)benzamide] results in increased expression of IRF6 mRNA (PMID 27188386)
- [NOG protein co-treated with trichostatin A co-treated with dorsomorphin co-treated with 4-(5-benzo(1,3)dioxol-5-yl-4-pyridin-2-yl-1H-imidazol-2-yl)benzamide] results in increased expression of IRF6 mRNA (PMID 27188386)
- [NOG protein co-treated with Valproic Acid co-treated with dorsomorphin co-treated with 4-(5-benzo(1,3)dioxol-5-yl-4-pyridin-2-yl-1H-imidazol-2-yl)benzamide] results in increased expression of IRF6 mRNA (PMID 27188386)
- [NOG protein co-treated with Valproic Acid co-treated with dorsomorphin co-treated with 4-(5-benzo(1,3)dioxol-5-yl-4-pyridin-2-yl-1H-imidazol-2-yl)benzamide] results in decreased expression of IRF7 mRNA (PMID 27188386)
- [NOG protein co-treated with Phenylmercuric Acetate co-treated with dorsomorphin co-treated with 4-(5-benzo(1,3)dioxol-5-yl-4-pyridin-2-yl-1H-imidazol-2-yl)benzamide] results in increased expression of IRF9 mRNA (PMID 27188386)
- [NOG protein co-treated with mercuric bromide co-treated with dorsomorphin co-treated with 4-(5-benzo(1,3)dioxol-5-yl-4-pyridin-2-yl-1H-imidazol-2-yl)benzamide] results in increased expression of IRS1 mRNA (PMID 27188386)
- [NOG protein co-treated with methylmercuric chloride co-treated with dorsomorphin co-treated with 4-(5-benzo(1,3)dioxol-5-yl-4-pyridin-2-yl-1H-imidazol-2-yl)benzamide] results in increased expression of IRS1 mRNA (PMID 27188386)
- [NOG protein co-treated with Phenylmercuric Acetate co-treated with dorsomorphin co-treated with 4-(5-benzo(1,3)dioxol-5-yl-4-pyridin-2-yl-1H-imidazol-2-yl)benzamide] results in increased expression of IRS1 mRNA (PMID 27188386)
- [NOG protein co-treated with trichostatin A co-treated with dorsomorphin co-treated with 4-(5-benzo(1,3)dioxol-5-yl-4-pyridin-2-yl-1H-imidazol-2-yl)benzamide] results in increased expression of IRS1 mRNA (PMID 27188386)
- [NOG protein co-treated with Valproic Acid co-treated with dorsomorphin co-treated with 4-(5-benzo(1,3)dioxol-5-yl-4-pyridin-2-yl-1H-imidazol-2-yl)benzamide] results in increased expression of IRS1 mRNA (PMID 27188386)
- [NOG protein co-treated with trichostatin A co-treated with dorsomorphin co-treated with 4-(5-benzo(1,3)dioxol-5-yl-4-pyridin-2-yl-1H-imidazol-2-yl)benzamide] results in increased expression of IRS2 mRNA (PMID 27188386)
- [NOG protein co-treated with belinostat co-treated with dorsomorphin co-treated with 4-(5-benzo(1,3)dioxol-5-yl-4-pyridin-2-yl-1H-imidazol-2-yl)benzamide] results in increased expression of IRX1 mRNA (PMID 27188386)
- [NOG protein co-treated with entinostat co-treated with dorsomorphin co-treated with 4-(5-benzo(1,3)dioxol-5-yl-4-pyridin-2-yl-1H-imidazol-2-yl)benzamide] results in increased expression of IRX1 mRNA (PMID 27188386)
- [NOG protein co-treated with methylmercuric chloride co-treated with dorsomorphin co-treated with 4-(5-benzo(1,3)dioxol-5-yl-4-pyridin-2-yl-1H-imidazol-2-yl)benzamide] results in increased expression of IRX1 mRNA (PMID 27188386)
- [NOG protein co-treated with Panobinostat co-treated with dorsomorphin co-treated with 4-(5-benzo(1,3)dioxol-5-yl-4-pyridin-2-yl-1H-imidazol-2-yl)benzamide] results in increased expression of IRX1 mRNA (PMID 27188386)
- [NOG protein co-treated with Phenylmercuric Acetate co-treated with dorsomorphin co-treated with 4-(5-benzo(1,3)dioxol-5-yl-4-pyridin-2-yl-1H-imidazol-2-yl)benzamide] results in decreased expression of IRX1 mRNA (PMID 27188386)
- [NOG protein co-treated with trichostatin A co-treated with dorsomorphin co-treated with 4-(5-benzo(1,3)dioxol-5-yl-4-pyridin-2-yl-1H-imidazol-2-yl)benzamide] results in increased expression of IRX1 mRNA (PMID 27188386)
- [NOG protein co-treated with belinostat co-treated with dorsomorphin co-treated with 4-(5-benzo(1,3)dioxol-5-yl-4-pyridin-2-yl-1H-imidazol-2-yl)benzamide] results in increased expression of IRX2 mRNA (PMID 27188386)
- [NOG protein co-treated with entinostat co-treated with dorsomorphin co-treated with 4-(5-benzo(1,3)dioxol-5-yl-4-pyridin-2-yl-1H-imidazol-2-yl)benzamide] results in increased expression of IRX2 mRNA (PMID 27188386)
- [NOG protein co-treated with methylmercuric chloride co-treated with dorsomorphin co-treated with 4-(5-benzo(1,3)dioxol-5-yl-4-pyridin-2-yl-1H-imidazol-2-yl)benzamide] results in increased expression of IRX2 mRNA (PMID 27188386)
- [NOG protein co-treated with Panobinostat co-treated with dorsomorphin co-treated with 4-(5-benzo(1,3)dioxol-5-yl-4-pyridin-2-yl-1H-imidazol-2-yl)benzamide] results in increased expression of IRX2 mRNA (PMID 27188386)
- [NOG protein co-treated with trichostatin A co-treated with dorsomorphin co-treated with 4-(5-benzo(1,3)dioxol-5-yl-4-pyridin-2-yl-1H-imidazol-2-yl)benzamide] results in increased expression of IRX2 mRNA (PMID 27188386)
- [NOG protein co-treated with Valproic Acid co-treated with dorsomorphin co-treated with 4-(5-benzo(1,3)dioxol-5-yl-4-pyridin-2-yl-1H-imidazol-2-yl)benzamide] results in increased expression of IRX2 mRNA (PMID 27188386)
- [NOG protein co-treated with entinostat co-treated with dorsomorphin co-treated with 4-(5-benzo(1,3)dioxol-5-yl-4-pyridin-2-yl-1H-imidazol-2-yl)benzamide] results in increased expression of IRX3 mRNA (PMID 27188386)
- [NOG protein co-treated with methylmercuric chloride co-treated with dorsomorphin co-treated with 4-(5-benzo(1,3)dioxol-5-yl-4-pyridin-2-yl-1H-imidazol-2-yl)benzamide] results in increased expression of IRX3 mRNA (PMID 27188386)
- [NOG protein co-treated with Panobinostat co-treated with dorsomorphin co-treated with 4-(5-benzo(1,3)dioxol-5-yl-4-pyridin-2-yl-1H-imidazol-2-yl)benzamide] results in increased expression of IRX3 mRNA (PMID 27188386)
- [NOG protein co-treated with trichostatin A co-treated with dorsomorphin co-treated with 4-(5-benzo(1,3)dioxol-5-yl-4-pyridin-2-yl-1H-imidazol-2-yl)benzamide] results in increased expression of IRX3 mRNA (PMID 27188386)
- [NOG protein co-treated with Valproic Acid co-treated with dorsomorphin co-treated with 4-(5-benzo(1,3)dioxol-5-yl-4-pyridin-2-yl-1H-imidazol-2-yl)benzamide] results in increased expression of IRX3 mRNA (PMID 27188386)
- [NOG protein co-treated with Phenylmercuric Acetate co-treated with dorsomorphin co-treated with 4-(5-benzo(1,3)dioxol-5-yl-4-pyridin-2-yl-1H-imidazol-2-yl)benzamide] results in increased expression of IRX4 mRNA (PMID 27188386)
- [NOG protein co-treated with Valproic Acid co-treated with dorsomorphin co-treated with 4-(5-benzo(1,3)dioxol-5-yl-4-pyridin-2-yl-1H-imidazol-2-yl)benzamide] results in increased expression of IRX4 mRNA (PMID 27188386)
- [NOG protein co-treated with entinostat co-treated with dorsomorphin co-treated with 4-(5-benzo(1,3)dioxol-5-yl-4-pyridin-2-yl-1H-imidazol-2-yl)benzamide] results in increased expression of IRX5 mRNA (PMID 27188386)
- [NOG protein co-treated with trichostatin A co-treated with dorsomorphin co-treated with 4-(5-benzo(1,3)dioxol-5-yl-4-pyridin-2-yl-1H-imidazol-2-yl)benzamide] results in increased expression of IRX5 mRNA (PMID 27188386)
- [NOG protein co-treated with Valproic Acid co-treated with dorsomorphin co-treated with 4-(5-benzo(1,3)dioxol-5-yl-4-pyridin-2-yl-1H-imidazol-2-yl)benzamide] results in increased expression of IRX5 mRNA (PMID 27188386)
- [NOG protein co-treated with mercuric bromide co-treated with dorsomorphin co-treated with 4-(5-benzo(1,3)dioxol-5-yl-4-pyridin-2-yl-1H-imidazol-2-yl)benzamide] results in increased expression of ISL1 mRNA (PMID 27188386)
- [NOG protein co-treated with Panobinostat co-treated with dorsomorphin co-treated with 4-(5-benzo(1,3)dioxol-5-yl-4-pyridin-2-yl-1H-imidazol-2-yl)benzamide] results in increased expression of ISL1 mRNA (PMID 27188386)
- [NOG protein co-treated with Phenylmercuric Acetate co-treated with dorsomorphin co-treated with 4-(5-benzo(1,3)dioxol-5-yl-4-pyridin-2-yl-1H-imidazol-2-yl)benzamide] results in increased expression of ISL1 mRNA (PMID 27188386)
- [NOG protein co-treated with Valproic Acid co-treated with dorsomorphin co-treated with 4-(5-benzo(1,3)dioxol-5-yl-4-pyridin-2-yl-1H-imidazol-2-yl)benzamide] results in increased expression of ISL1 mRNA (PMID 27188386)
- [NOG protein co-treated with mercuric bromide co-treated with dorsomorphin co-treated with 4-(5-benzo(1,3)dioxol-5-yl-4-pyridin-2-yl-1H-imidazol-2-yl)benzamide] results in increased expression of ISL2 mRNA (PMID 27188386)
- [NOG protein co-treated with p-Chloromercuribenzoic Acid co-treated with dorsomorphin co-treated with 4-(5-benzo(1,3)dioxol-5-yl-4-pyridin-2-yl-1H-imidazol-2-yl)benzamide] results in increased expression of ISL2 mRNA (PMID 27188386)
- [NOG protein co-treated with Phenylmercuric Acetate co-treated with dorsomorphin co-treated with 4-(5-benzo(1,3)dioxol-5-yl-4-pyridin-2-yl-1H-imidazol-2-yl)benzamide] results in increased expression of ISL2 mRNA (PMID 27188386)
- [NOG protein co-treated with entinostat co-treated with dorsomorphin co-treated with 4-(5-benzo(1,3)dioxol-5-yl-4-pyridin-2-yl-1H-imidazol-2-yl)benzamide] results in increased expression of ISM1 mRNA (PMID 27188386)
- [NOG protein co-treated with entinostat co-treated with dorsomorphin co-treated with 4-(5-benzo(1,3)dioxol-5-yl-4-pyridin-2-yl-1H-imidazol-2-yl)benzamide] results in increased expression of ISOC2 mRNA (PMID 27188386)
- [NOG protein co-treated with mercuric bromide co-treated with dorsomorphin co-treated with 4-(5-benzo(1,3)dioxol-5-yl-4-pyridin-2-yl-1H-imidazol-2-yl)benzamide] results in decreased expression of IST1 mRNA (PMID 27188386)
- [NOG protein co-treated with Phenylmercuric Acetate co-treated with dorsomorphin co-treated with 4-(5-benzo(1,3)dioxol-5-yl-4-pyridin-2-yl-1H-imidazol-2-yl)benzamide] results in decreased expression of IST1 mRNA (PMID 27188386)
- [NOG protein co-treated with trichostatin A co-treated with dorsomorphin co-treated with 4-(5-benzo(1,3)dioxol-5-yl-4-pyridin-2-yl-1H-imidazol-2-yl)benzamide] results in decreased expression of IST1 mRNA (PMID 27188386)
- [NOG protein co-treated with Valproic Acid co-treated with dorsomorphin co-treated with 4-(5-benzo(1,3)dioxol-5-yl-4-pyridin-2-yl-1H-imidazol-2-yl)benzamide] results in decreased expression of IST1 mRNA (PMID 27188386)
- [NOG protein co-treated with Valproic Acid co-treated with dorsomorphin co-treated with 4-(5-benzo(1,3)dioxol-5-yl-4-pyridin-2-yl-1H-imidazol-2-yl)benzamide] results in decreased expression of ITFG2 mRNA (PMID 27188386)
- [NOG protein co-treated with Valproic Acid co-treated with dorsomorphin co-treated with 4-(5-benzo(1,3)dioxol-5-yl-4-pyridin-2-yl-1H-imidazol-2-yl)benzamide] results in increased expression of ITGA2 mRNA (PMID 27188386)
- [NOG protein co-treated with Phenylmercuric Acetate co-treated with dorsomorphin co-treated with 4-(5-benzo(1,3)dioxol-5-yl-4-pyridin-2-yl-1H-imidazol-2-yl)benzamide] results in increased expression of ITGA3 mRNA (PMID 27188386)
- [NOG protein co-treated with mercuric bromide co-treated with dorsomorphin co-treated with 4-(5-benzo(1,3)dioxol-5-yl-4-pyridin-2-yl-1H-imidazol-2-yl)benzamide] results in decreased expression of ITGA4 mRNA (PMID 27188386)
- [NOG protein co-treated with p-Chloromercuribenzoic Acid co-treated with dorsomorphin co-treated with 4-(5-benzo(1,3)dioxol-5-yl-4-pyridin-2-yl-1H-imidazol-2-yl)benzamide] results in decreased expression of ITGA4 mRNA (PMID 27188386)
- [NOG protein co-treated with Phenylmercuric Acetate co-treated with dorsomorphin co-treated with 4-(5-benzo(1,3)dioxol-5-yl-4-pyridin-2-yl-1H-imidazol-2-yl)benzamide] results in decreased expression of ITGA4 mRNA (PMID 27188386)
- [NOG protein co-treated with trichostatin A co-treated with dorsomorphin co-treated with 4-(5-benzo(1,3)dioxol-5-yl-4-pyridin-2-yl-1H-imidazol-2-yl)benzamide] results in increased expression of ITGA4 mRNA (PMID 27188386)
- [NOG protein co-treated with Valproic Acid co-treated with dorsomorphin co-treated with 4-(5-benzo(1,3)dioxol-5-yl-4-pyridin-2-yl-1H-imidazol-2-yl)benzamide] results in increased expression of ITGA4 mRNA (PMID 27188386)
- [NOG protein co-treated with Vorinostat co-treated with dorsomorphin co-treated with 4-(5-benzo(1,3)dioxol-5-yl-4-pyridin-2-yl-1H-imidazol-2-yl)benzamide] results in increased expression of ITGA4 mRNA (PMID 27188386)
- [NOG protein co-treated with trichostatin A co-treated with dorsomorphin co-treated with 4-(5-benzo(1,3)dioxol-5-yl-4-pyridin-2-yl-1H-imidazol-2-yl)benzamide] results in decreased expression of ITGA6 mRNA (PMID 27188386)
- [NOG protein co-treated with Vorinostat co-treated with dorsomorphin co-treated with 4-(5-benzo(1,3)dioxol-5-yl-4-pyridin-2-yl-1H-imidazol-2-yl)benzamide] results in decreased expression of ITGA6 mRNA (PMID 27188386)
- [NOG protein co-treated with mercuric bromide co-treated with dorsomorphin co-treated with 4-(5-benzo(1,3)dioxol-5-yl-4-pyridin-2-yl-1H-imidazol-2-yl)benzamide] results in increased expression of ITGA8 mRNA (PMID 27188386)
- [NOG protein co-treated with Panobinostat co-treated with dorsomorphin co-treated with 4-(5-benzo(1,3)dioxol-5-yl-4-pyridin-2-yl-1H-imidazol-2-yl)benzamide] results in increased expression of ITGA8 mRNA (PMID 27188386)
- [NOG protein co-treated with Phenylmercuric Acetate co-treated with dorsomorphin co-treated with 4-(5-benzo(1,3)dioxol-5-yl-4-pyridin-2-yl-1H-imidazol-2-yl)benzamide] results in increased expression of ITGA8 mRNA (PMID 27188386)
- [NOG protein co-treated with trichostatin A co-treated with dorsomorphin co-treated with 4-(5-benzo(1,3)dioxol-5-yl-4-pyridin-2-yl-1H-imidazol-2-yl)benzamide] results in increased expression of ITGA8 mRNA (PMID 27188386)
- [NOG protein co-treated with Valproic Acid co-treated with dorsomorphin co-treated with 4-(5-benzo(1,3)dioxol-5-yl-4-pyridin-2-yl-1H-imidazol-2-yl)benzamide] results in increased expression of ITGA8 mRNA (PMID 27188386)
- [NOG protein co-treated with Vorinostat co-treated with dorsomorphin co-treated with 4-(5-benzo(1,3)dioxol-5-yl-4-pyridin-2-yl-1H-imidazol-2-yl)benzamide] results in increased expression of ITGA8 mRNA (PMID 27188386)
- [NOG protein co-treated with entinostat co-treated with dorsomorphin co-treated with 4-(5-benzo(1,3)dioxol-5-yl-4-pyridin-2-yl-1H-imidazol-2-yl)benzamide] results in increased expression of ITGA9 mRNA (PMID 27188386)
- [NOG protein co-treated with Panobinostat co-treated with dorsomorphin co-treated with 4-(5-benzo(1,3)dioxol-5-yl-4-pyridin-2-yl-1H-imidazol-2-yl)benzamide] results in increased expression of ITGA9 mRNA (PMID 27188386)
- [NOG protein co-treated with Phenylmercuric Acetate co-treated with dorsomorphin co-treated with 4-(5-benzo(1,3)dioxol-5-yl-4-pyridin-2-yl-1H-imidazol-2-yl)benzamide] results in increased expression of ITGA9 mRNA (PMID 27188386)
- [NOG protein co-treated with trichostatin A co-treated with dorsomorphin co-treated with 4-(5-benzo(1,3)dioxol-5-yl-4-pyridin-2-yl-1H-imidazol-2-yl)benzamide] results in increased expression of ITGA9 mRNA (PMID 27188386)
- [NOG protein co-treated with Valproic Acid co-treated with dorsomorphin co-treated with 4-(5-benzo(1,3)dioxol-5-yl-4-pyridin-2-yl-1H-imidazol-2-yl)benzamide] results in increased expression of ITGA9 mRNA (PMID 27188386)
- [NOG protein co-treated with Vorinostat co-treated with dorsomorphin co-treated with 4-(5-benzo(1,3)dioxol-5-yl-4-pyridin-2-yl-1H-imidazol-2-yl)benzamide] results in increased expression of ITGA9 mRNA (PMID 27188386)
- [NOG protein co-treated with entinostat co-treated with dorsomorphin co-treated with 4-(5-benzo(1,3)dioxol-5-yl-4-pyridin-2-yl-1H-imidazol-2-yl)benzamide] results in increased expression of ITGAM mRNA (PMID 27188386)
- [NOG protein co-treated with entinostat co-treated with dorsomorphin co-treated with 4-(5-benzo(1,3)dioxol-5-yl-4-pyridin-2-yl-1H-imidazol-2-yl)benzamide] results in decreased expression of ITGAV mRNA (PMID 27188386)
- [NOG protein co-treated with entinostat co-treated with dorsomorphin co-treated with 4-(5-benzo(1,3)dioxol-5-yl-4-pyridin-2-yl-1H-imidazol-2-yl)benzamide] results in decreased expression of ITGB5 mRNA (PMID 27188386)
- [NOG protein co-treated with Panobinostat co-treated with dorsomorphin co-treated with 4-(5-benzo(1,3)dioxol-5-yl-4-pyridin-2-yl-1H-imidazol-2-yl)benzamide] results in decreased expression of ITGB5 mRNA (PMID 27188386)
- [NOG protein co-treated with Phenylmercuric Acetate co-treated with dorsomorphin co-treated with 4-(5-benzo(1,3)dioxol-5-yl-4-pyridin-2-yl-1H-imidazol-2-yl)benzamide] results in decreased expression of ITGB5 mRNA (PMID 27188386)
- [NOG protein co-treated with trichostatin A co-treated with dorsomorphin co-treated with 4-(5-benzo(1,3)dioxol-5-yl-4-pyridin-2-yl-1H-imidazol-2-yl)benzamide] results in decreased expression of ITGB5 mRNA (PMID 27188386)
- [NOG protein co-treated with Valproic Acid co-treated with dorsomorphin co-treated with 4-(5-benzo(1,3)dioxol-5-yl-4-pyridin-2-yl-1H-imidazol-2-yl)benzamide] results in decreased expression of ITGB5 mRNA (PMID 27188386)
- [NOG protein co-treated with mercuric bromide co-treated with dorsomorphin co-treated with 4-(5-benzo(1,3)dioxol-5-yl-4-pyridin-2-yl-1H-imidazol-2-yl)benzamide] results in increased expression of ITGB6 mRNA (PMID 27188386)
- [NOG protein co-treated with Phenylmercuric Acetate co-treated with dorsomorphin co-treated with 4-(5-benzo(1,3)dioxol-5-yl-4-pyridin-2-yl-1H-imidazol-2-yl)benzamide] results in increased expression of ITGB6 mRNA (PMID 27188386)
- [NOG protein co-treated with Phenylmercuric Acetate co-treated with dorsomorphin co-treated with 4-(5-benzo(1,3)dioxol-5-yl-4-pyridin-2-yl-1H-imidazol-2-yl)benzamide] results in increased expression of ITGB8 mRNA (PMID 27188386)
- [NOG protein co-treated with belinostat co-treated with dorsomorphin co-treated with 4-(5-benzo(1,3)dioxol-5-yl-4-pyridin-2-yl-1H-imidazol-2-yl)benzamide] results in increased expression of ITIH5 mRNA (PMID 27188386)
- [NOG protein co-treated with entinostat co-treated with dorsomorphin co-treated with 4-(5-benzo(1,3)dioxol-5-yl-4-pyridin-2-yl-1H-imidazol-2-yl)benzamide] results in increased expression of ITIH5 mRNA (PMID 27188386)
- [NOG protein co-treated with mercuric bromide co-treated with dorsomorphin co-treated with 4-(5-benzo(1,3)dioxol-5-yl-4-pyridin-2-yl-1H-imidazol-2-yl)benzamide] results in increased expression of ITIH5 mRNA (PMID 27188386)
- [NOG protein co-treated with Panobinostat co-treated with dorsomorphin co-treated with 4-(5-benzo(1,3)dioxol-5-yl-4-pyridin-2-yl-1H-imidazol-2-yl)benzamide] results in increased expression of ITIH5 mRNA (PMID 27188386)
- [NOG protein co-treated with Phenylmercuric Acetate co-treated with dorsomorphin co-treated with 4-(5-benzo(1,3)dioxol-5-yl-4-pyridin-2-yl-1H-imidazol-2-yl)benzamide] results in increased expression of ITIH5 mRNA (PMID 27188386)
- [NOG protein co-treated with Valproic Acid co-treated with dorsomorphin co-treated with 4-(5-benzo(1,3)dioxol-5-yl-4-pyridin-2-yl-1H-imidazol-2-yl)benzamide] results in increased expression of ITIH5 mRNA (PMID 27188386)
- [NOG protein co-treated with entinostat co-treated with dorsomorphin co-treated with 4-(5-benzo(1,3)dioxol-5-yl-4-pyridin-2-yl-1H-imidazol-2-yl)benzamide] results in increased expression of ITM2A mRNA (PMID 27188386)
- [NOG protein co-treated with mercuric bromide co-treated with dorsomorphin co-treated with 4-(5-benzo(1,3)dioxol-5-yl-4-pyridin-2-yl-1H-imidazol-2-yl)benzamide] results in increased expression of ITM2A mRNA (PMID 27188386)
- [NOG protein co-treated with Panobinostat co-treated with dorsomorphin co-treated with 4-(5-benzo(1,3)dioxol-5-yl-4-pyridin-2-yl-1H-imidazol-2-yl)benzamide] results in increased expression of ITM2A mRNA (PMID 27188386)
- [NOG protein co-treated with Phenylmercuric Acetate co-treated with dorsomorphin co-treated with 4-(5-benzo(1,3)dioxol-5-yl-4-pyridin-2-yl-1H-imidazol-2-yl)benzamide] results in increased expression of ITM2A mRNA (PMID 27188386)
- [NOG protein co-treated with Valproic Acid co-treated with dorsomorphin co-treated with 4-(5-benzo(1,3)dioxol-5-yl-4-pyridin-2-yl-1H-imidazol-2-yl)benzamide] results in increased expression of ITM2A mRNA (PMID 27188386)
- [NOG protein co-treated with mercuric bromide co-treated with dorsomorphin co-treated with 4-(5-benzo(1,3)dioxol-5-yl-4-pyridin-2-yl-1H-imidazol-2-yl)benzamide] results in increased expression of ITM2B mRNA (PMID 27188386)
- [NOG protein co-treated with Phenylmercuric Acetate co-treated with dorsomorphin co-treated with 4-(5-benzo(1,3)dioxol-5-yl-4-pyridin-2-yl-1H-imidazol-2-yl)benzamide] results in increased expression of ITM2B mRNA (PMID 27188386)
- [NOG protein co-treated with Phenylmercuric Acetate co-treated with dorsomorphin co-treated with 4-(5-benzo(1,3)dioxol-5-yl-4-pyridin-2-yl-1H-imidazol-2-yl)benzamide] results in increased expression of ITM2C mRNA (PMID 27188386)
- [NOG protein co-treated with Phenylmercuric Acetate co-treated with dorsomorphin co-treated with 4-(5-benzo(1,3)dioxol-5-yl-4-pyridin-2-yl-1H-imidazol-2-yl)benzamide] results in increased expression of ITPKB mRNA (PMID 27188386)
- [NOG protein co-treated with trichostatin A co-treated with dorsomorphin co-treated with 4-(5-benzo(1,3)dioxol-5-yl-4-pyridin-2-yl-1H-imidazol-2-yl)benzamide] results in increased expression of ITPKB mRNA (PMID 27188386)
- [NOG protein co-treated with entinostat co-treated with dorsomorphin co-treated with 4-(5-benzo(1,3)dioxol-5-yl-4-pyridin-2-yl-1H-imidazol-2-yl)benzamide] results in increased expression of ITPR1 mRNA (PMID 27188386)
- [NOG protein co-treated with trichostatin A co-treated with dorsomorphin co-treated with 4-(5-benzo(1,3)dioxol-5-yl-4-pyridin-2-yl-1H-imidazol-2-yl)benzamide] results in increased expression of ITPR1 mRNA (PMID 27188386)
- [NOG protein co-treated with Valproic Acid co-treated with dorsomorphin co-treated with 4-(5-benzo(1,3)dioxol-5-yl-4-pyridin-2-yl-1H-imidazol-2-yl)benzamide] results in increased expression of ITPR1 mRNA (PMID 27188386)
- [NOG protein co-treated with mercuric bromide co-treated with dorsomorphin co-treated with 4-(5-benzo(1,3)dioxol-5-yl-4-pyridin-2-yl-1H-imidazol-2-yl)benzamide] results in increased expression of ITPR2 mRNA (PMID 27188386)
- [NOG protein co-treated with Panobinostat co-treated with dorsomorphin co-treated with 4-(5-benzo(1,3)dioxol-5-yl-4-pyridin-2-yl-1H-imidazol-2-yl)benzamide] results in increased expression of ITPR2 mRNA (PMID 27188386)
- [NOG protein co-treated with Phenylmercuric Acetate co-treated with dorsomorphin co-treated with 4-(5-benzo(1,3)dioxol-5-yl-4-pyridin-2-yl-1H-imidazol-2-yl)benzamide] results in increased expression of ITPR2 mRNA (PMID 27188386)
- [NOG protein co-treated with trichostatin A co-treated with dorsomorphin co-treated with 4-(5-benzo(1,3)dioxol-5-yl-4-pyridin-2-yl-1H-imidazol-2-yl)benzamide] results in increased expression of ITPR2 mRNA (PMID 27188386)
- [NOG protein co-treated with Valproic Acid co-treated with dorsomorphin co-treated with 4-(5-benzo(1,3)dioxol-5-yl-4-pyridin-2-yl-1H-imidazol-2-yl)benzamide] results in increased expression of ITPR2 mRNA (PMID 27188386)
- [NOG protein co-treated with Vorinostat co-treated with dorsomorphin co-treated with 4-(5-benzo(1,3)dioxol-5-yl-4-pyridin-2-yl-1H-imidazol-2-yl)benzamide] results in increased expression of ITPR2 mRNA (PMID 27188386)
- [NOG protein co-treated with entinostat co-treated with dorsomorphin co-treated with 4-(5-benzo(1,3)dioxol-5-yl-4-pyridin-2-yl-1H-imidazol-2-yl)benzamide] results in increased expression of ITPR3 mRNA (PMID 27188386)
- [NOG protein co-treated with Valproic Acid co-treated with dorsomorphin co-treated with 4-(5-benzo(1,3)dioxol-5-yl-4-pyridin-2-yl-1H-imidazol-2-yl)benzamide] results in increased expression of ITPR3 mRNA (PMID 27188386)
- [NOG protein co-treated with Phenylmercuric Acetate co-treated with dorsomorphin co-treated with 4-(5-benzo(1,3)dioxol-5-yl-4-pyridin-2-yl-1H-imidazol-2-yl)benzamide] results in increased expression of ITPRID2 mRNA (PMID 27188386)
- [NOG protein co-treated with trichostatin A co-treated with dorsomorphin co-treated with 4-(5-benzo(1,3)dioxol-5-yl-4-pyridin-2-yl-1H-imidazol-2-yl)benzamide] results in increased expression of ITPRID2 mRNA (PMID 27188386)
- [NOG protein co-treated with Valproic Acid co-treated with dorsomorphin co-treated with 4-(5-benzo(1,3)dioxol-5-yl-4-pyridin-2-yl-1H-imidazol-2-yl)benzamide] results in increased expression of ITPRID2 mRNA (PMID 27188386)
- [NOG protein co-treated with Valproic Acid co-treated with dorsomorphin co-treated with 4-(5-benzo(1,3)dioxol-5-yl-4-pyridin-2-yl-1H-imidazol-2-yl)benzamide] results in increased expression of ITPRIP mRNA (PMID 27188386)
- [NOG protein co-treated with Phenylmercuric Acetate co-treated with dorsomorphin co-treated with 4-(5-benzo(1,3)dioxol-5-yl-4-pyridin-2-yl-1H-imidazol-2-yl)benzamide] results in increased expression of ITPRIPL2 mRNA (PMID 27188386)
- [NOG protein co-treated with trichostatin A co-treated with dorsomorphin co-treated with 4-(5-benzo(1,3)dioxol-5-yl-4-pyridin-2-yl-1H-imidazol-2-yl)benzamide] results in increased expression of ITPRIPL2 mRNA (PMID 27188386)
- [NOG protein co-treated with trichostatin A co-treated with dorsomorphin co-treated with 4-(5-benzo(1,3)dioxol-5-yl-4-pyridin-2-yl-1H-imidazol-2-yl)benzamide] results in increased expression of IVNS1ABP mRNA (PMID 27188386)
- [NOG protein co-treated with p-Chloromercuribenzoic Acid co-treated with dorsomorphin co-treated with 4-(5-benzo(1,3)dioxol-5-yl-4-pyridin-2-yl-1H-imidazol-2-yl)benzamide] results in decreased expression of JADE1 mRNA (PMID 27188386)
- [NOG protein co-treated with Phenylmercuric Acetate co-treated with dorsomorphin co-treated with 4-(5-benzo(1,3)dioxol-5-yl-4-pyridin-2-yl-1H-imidazol-2-yl)benzamide] results in decreased expression of JADE1 mRNA (PMID 27188386)
- [NOG protein co-treated with trichostatin A co-treated with dorsomorphin co-treated with 4-(5-benzo(1,3)dioxol-5-yl-4-pyridin-2-yl-1H-imidazol-2-yl)benzamide] results in decreased expression of JADE1 mRNA (PMID 27188386)
